One subsystem of iEC1356_Bl21DE3, a genome-scale metabolic model of Escherichia coli BL21(DE3): 15 reactions and 10 genes.
The model file names no subsystems; reactions are grouped by the subsystem or pathway that their identifiers have in BiGG, VMH, KEGG or MetaCyc, so a group may be only a fragment of its pathway.

- 2 Undecaprenyl-diphospho-N-acetylmuramoyl-(N-acetylglucosamine)-L-ala-D-glu-meso-2,6-diaminopimeloyl-D-ala-D-ala [cytosol] => 2 H+ [cytosol] + Two linked disacharide pentapeptide murein units (uncrosslinked, middle of chain) [periplasm] + 2 Undecaprenyl diphosphate [cytosol]. Murein polymerizing transglycosylase, encoded by (ECD_RS16945 and ECD_RS05685) or (ECD_RS00775 and ECD_RS05685) or (ECD_RS05685 and ECD_RS12530).
- Two linked disacharide pentapeptide murein units (uncrosslinked, middle of chain) => D-Alanine + Two disacharide linked murein units, pentapeptide crosslinked tetrapeptide (A2pm->D-ala) (middle of chain) in the periplasm. Murein crosslinking transpeptidase 1A:(A2pm->D-ala) (periplasm), encoded by ECD_RS00445 or ECD_RS03055 or ECD_RS00775 or ECD_RS16945.
- H2O + Two disacharide linked murein units, pentapeptide crosslinked tetrapeptide (A2pm->D-ala) (middle of chain) => D-Alanine + Two disacharide linked murein units, tetrapeptide corsslinked tetrapeptide (A2pm->D-ala) (middle of chain) in the periplasm. Murein D,D-carboxypeptidase (murein5px4p) (periplasm) (EC 3.4.16.4), encoded by ECD_RS03040 or ECD_RS15870 or ECD_RS04340 or ECD_RS10100.
- H2O + Two disacharide linked murein units, pentapeptide crosslinked tetrapeptide (A2pm->D-ala) (middle of chain) => D-Alanyl-D-alanine + Two disacharide linked murein units, tripeptide crosslinked tetrapeptide (A2pm->D-ala) (middle of chain) in the periplasm. Murein L,D-carboxypeptidase (murein5px4p) (periplasm) (EC 3.4.17.13), no gene assigned.
- Two linked disacharide pentapeptide murein units (uncrosslinked, middle of chain) => D-Alanyl-D-alanine + Two disacharide linked murein units, pentapeptide corsslinked tripeptide (A2pm->A2pm) (middle of chain) in the periplasm. Murein crosslinking transpeptidase 1B:(A2pm->A2pm) (periplasm), encoded by ECD_RS00775 or ECD_RS16945.
- H2O + Two disacharide linked murein units, pentapeptide corsslinked tripeptide (A2pm->A2pm) (middle of chain) => D-Alanyl-D-alanine + Two disacharide linked murein units, tripeptide crosslinked tripeptide (A2pm->A2pm) (middle of chain) in the periplasm. Murein L,D-carboxypeptidase (murein5px3p) (periplasm) (EC 3.4.17.13), no gene assigned.
- H2O + Two linked disacharide pentapeptide murein units (uncrosslinked, middle of chain) => D-Alanine + Two linked disacharide pentapeptide and tetrapeptide murein units (uncrosslinked, middle of chain) in the periplasm. Murein D,D-carboxypeptidase (murein5p5p) (periplasm) (EC 3.4.16.4), encoded by ECD_RS03040 or ECD_RS15870 or ECD_RS04340 or ECD_RS10100.
- H2O + Two linked disacharide pentapeptide and tetrapeptide murein units (uncrosslinked, middle of chain) => D-Alanine + Two linked disacharide tetrapeptide murein units (uncrosslinked, middle of chain) in the periplasm. Murein D,D-carboxypeptidase (murein5p4p) (periplasm) (EC 3.4.16.4), encoded by ECD_RS03040 or ECD_RS15870 or ECD_RS04340 or ECD_RS10100.
- H2O + Two linked disacharide tetrapeptide murein units (uncrosslinked, middle of chain) => D-Alanine + Two linked disacharide tetrapeptide and tripeptide murein units (uncrosslinked, middle of chain) in the periplasm. Murein L,D-carboxypeptidase (murein4p4p) (periplasm) (EC 3.4.17.13), no gene assigned.
- H2O + Two linked disacharide tetrapeptide and tripeptide murein units (uncrosslinked, middle of chain) => D-Alanine + Two linked disacharide tripeptide murein units (uncrosslinked, middle of chain) in the periplasm. Murein L,D-carboxypeptidase (murein4p3p) (periplasm) (EC 3.4.17.13), no gene assigned.
- H2O + Two linked disacharide pentapeptide murein units (uncrosslinked, middle of chain) => D-Alanyl-D-alanine + Two linked disacharide pentapeptide and tripeptide murein units (uncrosslinked, middle of chain) in the periplasm. Murein L,D-carboxypeptidase (murein5p5p) (periplasm) (EC 3.4.17.13), no gene assigned.
- H2O + Two linked disacharide pentapeptide and tripeptide murein units (uncrosslinked, middle of chain) => D-Alanine + Two linked disacharide tetrapeptide and tripeptide murein units (uncrosslinked, middle of chain) in the periplasm. Murein D,D-carboxypeptidase (murein5p3p) (periplasm) (EC 3.4.16.4), encoded by ECD_RS03040 or ECD_RS15870 or ECD_RS04340 or ECD_RS10100.
- Two linked disacharide pentapeptide murein units (uncrosslinked, middle of chain) [periplasm] + Undecaprenyl-diphospho-N-acetylmuramoyl-(N-acetylglucosamine)-L-ala-D-glu-meso-2,6-diaminopimeloyl-D-ala-D-ala [cytosol] => H+ [cytosol] + Three linked disacharide pentapeptide murein units (uncrosslinked, middle of chain) [periplasm] + Undecaprenyl diphosphate [cytosol]. Murein polymerizing transglycosylase 2 (three linked units), encoded by (ECD_RS16945 and ECD_RS05685) or (ECD_RS00775 and ECD_RS05685) or (ECD_RS05685 and ECD_RS12530).
- Three linked disacharide pentapeptide murein units (uncrosslinked, middle of chain) => 2 D-Alanine + Three disacharide linked murein units (pentapeptide crosslinked tetrapeptide (A2pm->D-ala) tetrapeptide corsslinked tetrapeptide (A2pm->D-ala)) (middle of chain) in the periplasm. Murein crosslinking transpeptidase 1A:(A2pm->D-ala) (periplasm), encoded by ECD_RS00445 or ECD_RS03055 or ECD_RS16945 or ECD_RS00775.
- H2O + Three disacharide linked murein units (pentapeptide crosslinked tetrapeptide (A2pm->D-ala) tetrapeptide corsslinked tetrapeptide (A2pm->D-ala)) (middle of chain) => D-Alanine + Three disacharide linked murein units (tetrapeptide crosslinked tetrapeptide (A2pm->D-ala) & tetrapeptide corsslinked tetrapeptide (A2pm->D-ala)) (middle of chain) in the periplasm. Murein D,D-carboxypeptidase (murein5px4px4p) (periplasm) (EC 3.4.16.4), encoded by ECD_RS03040 or ECD_RS15870 or ECD_RS04340 or ECD_RS10100.

Subsystem: Murein Biosynthesis